# Neuron-specific SWI/SNF ATP-dependent chromatin remodeling complex, ARID1B-SMARCA2 variant
Organism: Homo sapiens
Complex Portal accession: CPX-1217
Also called: neuron-specific BAF ATP-dependent chromatin remodeling complex; neuron-specific SWI/SNF ATP-dependent chromatin remodelling complex; neuron-specific Brahma complex; neuron-specific SWI/SNF complex; neuron-specific SWItch/Sucrose Non-Fermentable complex; neuron-specific BAF complex; neuron-specific BRG1-associated factors complex; neuron-specific BRM-associated factors complex; neuron-specific mSWI/SNF complex; nBAF complex

An ATP-dependent chromatin remodeling complex which is recruited to tissue- and lineage-specific promoters and enhancers of target genes and then alters chromatin structure. The precise process is undefined but the complex appears to reduce the superhelicity of the promoter region DNA around nucleosomes and may produce short DNA loops that are detached from the the nucleosomes, enabling access to the promoter region for a range of transcription factors and the pre-initiation complex (PIC). The complex also plays a role in double-strand break and nucleotide excision repair mechanisms and in the decatenation of newly replicated sister chromatids, a requirement for proper chromosome segregation during mitosis. Also targeted to chromatin by phosphatidylinositol-4,5-bisphosphate which promotes the complex binding to actin filaments. The complex additionally interacts with a range of nuclear receptors and the vitamin D receptor (VDR, P11473) via SMARCD subunits. The neuron-specific SWI/SNF complex is critical for the proliferation of post-mitotic neurons and regulates genes specific for dendritic growth by binding tightly with CREST (O75177). In this variant of the complex transcriptional activation is probably driven by the presence of the ARID1B subunit. Removes Polycomb repressive complex 1 and 2 (PRC1 and PRC2) resulting in promoter activation via deubiquitination of H2AK119 and demethylation of H3K27. Activates, among others, transcription of oestrogen-responsive genes, glucocorticoid receptor-dependent genes and genes activating the Notch-signalling pathway. During neural development a switch from a progenitor to a post-mitotic chromatin remodeling mechanism occurs as neurons exit the cell cycle and become committed to their adult state. This process requires a switch of two subunits: ACTL6A (O96019) is replaced by ACTL6B and PHF10 (Q8WUB8) replaced by DPF1 or DPF3 in neuron-specific SWI/SNF complexes. The SWI/SNF complexes have been reported as consisting of 8 to 14 subunits. It is likely that the two ATPases, SMARCA2/BRM (this complex) and SMARCA4/BRG1 (CPX-1218) do not co-occur in the same complex. SMARCD1 (BAF60A) and SMARCD3 (BAF60C) as well as DPF1 and DPF3 also may not co-occur. Mutations in several subunits affect tissue and developmental processes such as nervous system and cardiac development and maintenance of pluripotency resulting in tumorigenesis or the development of intellectual disorders.

Properties: MW approximately 2 MDa. May contain 2 instances of each subunit as calculated total MW for all subunits is approximately 1 MDa. While the complex is recruited to chromatin by lineage-specific transcription factors it also binds directly to the DNA via several of its subunits, such as ARID1B, SMARCB1 and SMARCE1. SMARCE1 also has DNA binding-bending activity. DPF3 specifically binds acetylated histones 3 and 4: H3K14ac, H3K9ac, H4K5ac, H4K8ac, H4K12ac and H4K16ac.

Gene Ontology: regulation of G1/S transition of mitotic cell cycle (GO:2000045); positive regulation of double-strand break repair (GO:2000781); regulation of nucleotide-excision repair (GO:2000819); nBAF complex (GO:0071565); chromatin remodeling (GO:0006338); double-stranded DNA binding (GO:0003690); ATPase activity (GO:0016887); chromatin (GO:0000785); regulation of mitotic metaphase/anaphase transition (GO:0030071); ATP binding (GO:0005524); DNA binding, bending (GO:0008301); phosphatidylinositol-4,5-bisphosphate binding (GO:0005546); positive regulation of cell differentiation (GO:0045597); regulation of transcription from RNA polymerase II promoter (GO:0006357); regulation of G0 to G1 transition (GO:0070316); ATPase-dependent chromatin remodeler activity (GO:0140658)

Components:
- ACTL6B (Actin-like protein 6B, UniProt O94805)
- SMARCA2 (SWI/SNF-related matrix-associated actin-dependent regulator of chromatin subfamily A member 2, UniProt P51531)
- ACTB (Actin, cytoplasmic 1, UniProt P60709)
- SMARCB1 (SWI/SNF-related matrix-associated actin-dependent regulator of chromatin subfamily B member 1, UniProt Q12824)
- SMARCD3 (SWI/SNF-related matrix-associated actin-dependent regulator of chromatin subfamily D member 3, UniProt Q6STE5)
- ARID1B (AT-rich interactive domain-containing protein 1B, UniProt Q8NFD5)
- SMARCC2 (SWI/SNF complex subunit SMARCC2, UniProt Q8TAQ2)
- DPF1 (Zinc finger protein neuro-d4, UniProt Q92782)
- DPF3 (Zinc finger protein DPF3, UniProt Q92784)
- SMARCC1 (SWI/SNF complex subunit SMARCC1, UniProt Q92922)
- SMARCE1 (SWI/SNF-related matrix-associated actin-dependent regulator of chromatin subfamily E member 1, UniProt Q969G3)
- SMARCD1 (SWI/SNF-related matrix-associated actin-dependent regulator of chromatin subfamily D member 1, UniProt Q96GM5)

Disease: Coffin-Siris syndrome (CSS) [MONDO:0015452]: a rare congenital multi-systemic genetic disorder characterized by aplasia or hypoplasia of the distal phalanx or nail of the fifth digit, developmental delay, intellectual disability, coarse facial features, and other variable clinical manifestations.; Intellectual disability-sparse hair-brachydactyly syndrome [MONDO:0011053]: a very rare condition of unknown etiology consisting of short stature, hypotrichosis, brachydactyly with cone-shaped epiphyses, epilepsy and severe mental delay. After the initial delineation of this syndrome by Nicolaides and Baraitser in 1993, only five more patients were published in the literature up to now.; Cancer [MONDO:0004992]: a variety of mutations in several subunits can cause a wide range of cancers. Mutations in the BGM homologue BRG1 (P51532) are particularly linked to tumorigenesis.
EC: 3.6.4
PDB structures: 5gjk
Evidence: biological system reconstruction evidence based on inference from background scientific knowledge used in manual assertion (ECO:0005547)
References: PMID 11790558, PMID 18809673, PMID 23644491, PMID 11073988, PMID 9843504, PMID 28408647, PMID 10884406, PMID 9845365, PMID 12620226, PMID 28695822